CCNT2 (Homo sapiens): relations recorded in Comparative Toxicogenomics Database
This database curates links between chemicals and genes. Its gene-to-gene pairs are inferred by rule, often only because both genes are linked to the same chemical, so the cited papers may not show a direct effect.

CCNT2 has its expression controlled by NOG [PMID 27188386].
CCNT2 is affected by (-)-epigallocatechin 3-gallate [PMID 22079256]; Aroclor 1254 [PMID 16934159]; FR900359 [PMID 37730182]; N(alpha)-methyl-L-tryptophan [PMID 31054353]; Resveratrol [PMID 23557933]; acrolein [PMID 32699268, 32845096]; alpha-pinene [PMID 32699268]; benzene [PMID 15929907]; butanal [PMID 26079696]; cadmium atom [PMID 23369406]; caffeine [PMID 35688186]; chromium(6+) [PMID 27793765]; cobalt dichloride [PMID 19376846, 24386269]; copper(II) sulfate [PMID 19549813]; cyclosporin A [PMID 20106945]; dicrotophos [PMID 28302478]; divanadium pentaoxide [PMID 17459161]; dorsomorphin [PMID 27188386]; entinostat [PMID 26272509, 27188386]; folic acid [PMID 21867686]; methylmercury chloride [PMID 28001369]; ozone [PMID 32699268, 32845096]; p-chloromercuribenzoic acid [PMID 26272509, 27188386]; panobinostat [PMID 26272509, 27188386]; paracetamol [PMID 21420995, 22230336].
CCNT2 is affected by pentanal [PMID 26079696]; phenylmercury acetate [PMID 26272509, 27188386]; potassium chromate [PMID 22079256]; sodium arsenite [PMID 28589171]; thimerosal [PMID 27188386]; trichostatin A [PMID 23770000, 26272509, 27188386]; valproic acid [PMID 23179753, 24383497, 25192806, 25979313, 26272509, 27188386 and 1 more]; volatile organic compound [PMID 32699268].